Candidate Homo sapiens genes, from OCR of the figure and alias matching: SHH, SUFU, SMO, SFRP1, GLI2, TSC1, TSC2, RHEB, GLI3, GSK3B, APC, CTNNB1, MTOR

Caption: The interaction between the sonic hedgehog signalling pathway and other molecular pathways. Image was created with https://www.Biorender.com. SHH; Sonic Hedgehog, HH; Hedgehog, SUFU; Suppressor Of Fused, WNT; Wingless-Related Integrated Site, SMO; Smoothened, PTCH; Patched, GLI; Glioma Associated Oncogene, PKA; Protein Kinase A, sFRP; Secreted Frizzled-Related Protein, LRP; Low-Density Lipoprotein Receptor-Related Protein, GSK; Glycogen Synthase Kinase, APC; Antigen Presenting Cell, TCF; T-Cell Specific Transcription Factor, LEF; Lymphoid Enhancer-Binding Factor, VEGF; Vascular Endothelial Growth Factor, HES; Hairy And Enhancer Of Split, CNS; Central Nervous System, MB; Medulloblastoma, ADAM; A Disintegrin And Metalloproteinase, MAM; Mitochondrial-Associated Membranes, NICD; Notch Intracellular Domain, NECD; Notch Extracellular Domain, PIP; Phosphatidylinositol Phosphate, PDK; Pyruvate Dehydrogenase Kinase, AKT; Protein Kinase B, PI3K; Phosphatidylinositol 3-kinases, TSC; Tuberous Sclerosis Complex, Rheb; Ras Homolog Enriched In Brain, mTORC; Mammalian Target Of Rapamycin Complex, GDP; Guanosine Diphosphate, GTP; Guanosine Triphosphate
Paper: Sonic hedgehog signalling pathway in CNS tumours: its role and therapeutic implications. Andrew Awuah Wireko, et al. Mol Brain. 2024;17(NA). PMC11580395, F2
Pathway figure: Interaction between the sonic hedgehog signalling pathway and other molecular pathways
